Pathway figure: Aryl hydrocarbon receptor (AhR) pathway as a regulatory pathway for cell adhesion and matrix metabolism
Paper: The aryl hydrocarbon receptor (AhR) pathway as a regulatory pathway for cell adhesion and matrix metabolism. Tiffany Kung, et al. Biochem Pharmacol. ;77(4):536-546. PMC2699768, Figure 1
Text mining of the figure suggests these Homo sapiens genes: EGFR, GSK3B, CTNNB1

Caption: Activation of the AhR pathway alters cellular adhesion in a variety of model systems. (1) AhR pathway alters the expression of ECM proteins, including types I and IV collagen and fibronectin in fetal heart and marmoset myocardium and thymocytes (–). (2) Expression of several integrin subtypes, including the β7 subtype is altered following AhR signaling in cytotoxic T-cells (), thymic epithelial cells (), macrophages (), T-lymphocytes () and human amniotic epithelial cells (). (3) Focal adhesion kinase (FAK) phosphorylation in HUVECs (). (4) Over-expression of β-catenin results in increased AhR expression in prostate cancer cell lines (). (5) Expression of T-cadherin is decreased following TCDD exposure in smooth muscle cells in culture and murine fetal hearts (,). (6) AhR-activation results in the loss of γ-catenin associated with the adherence complex in rat liver epithelial cells ().
